Relations of Homo sapiens EFNA2 in Comparative Toxicogenomics Database, through Pathway Commons

EFNA2 is affected by 17beta-estradiol [PMID 31614463]; 2-palmitoylglycerol [PMID 37199045]; N(alpha)-methyl-L-tryptophan [PMID 31054353]; Nicotine [PMID 23825647]; S-(1,2-dichlorovinyl)-L-cysteine [PMID 33725128, 35811015]; benzo[a]pyrene [PMID 27901495]; benzo[e]pyrene [PMID 30157460]; bisphenol F [PMID 31601247]; cisplatin [PMID 27392435]; cyclosporin A [PMID 27989131]; decabromodiphenyl ether [PMID 24834073]; diazinon [PMID 22964155]; dicrotophos [PMID 28302478]; fulvestrant [PMID 31601247]; lead(0) [PMID 24519525]; lipopolysaccharide [PMID 35811015]; melphalan [PMID 22363485]; mercury dibromide [PMID 26272509]; methapyrilene [PMID 30157460]; paracetamol [PMID 22230336]; phenylmercury acetate [PMID 26272509]; sunitinib [PMID 31533062]; tris(2-butoxyethyl) phosphate [PMID 29024780]; urethane [PMID 28818685]; valproic acid [PMID 23179753, 26272509, 28001369, 29154799].